G10526 (cpd29785) in ModelSEED biochemistry

Formed in:
- GDP-mannose + G00005 <=> GDP + G10526 (rxn34317)
Consumed in:
- GDP-mannose + G10526 <=> GDP + G00006 (rxn31300, EC 2.4.1.131)